HHIP: pathway-derived functional interactions
Reactome functional interaction network. Organism: Homo sapiens.

- HHIP is functionally linked, without direction, to [same complex, shared input] DHH, IHH, SHH.